Acrolein (part 26 of 29)
Homo sapiens, Comparative Toxicogenomics Database, MeSH D000171

- [Air Pollutants results in increased abundance of [Acrolein co-treated with methacrylaldehyde co-treated with alpha-pinene co-treated with Ozone]] which affects the expression of and affects the oxidation of TRANK1 mRNA (PMID 32699268)
- [Acrolein co-treated with methacrylaldehyde co-treated with alpha-pinene co-treated with Ozone] results in decreased expression of and results in increased oxidation of TRAP1 mRNA (PMID 32699268)
- [Acrolein co-treated with methacrylaldehyde co-treated with Ozone] results in decreased expression of TRAP1 mRNA (PMID 32845096)
- [Air Pollutants results in increased abundance of [Acrolein co-treated with methacrylaldehyde co-treated with alpha-pinene co-treated with Ozone]] which results in decreased expression of and results in increased oxidation of TRAP1 mRNA (PMID 32699268)
- [Acrolein co-treated with methacrylaldehyde co-treated with alpha-pinene co-treated with Ozone] results in increased oxidation of TRAPPC11 mRNA (PMID 32699268)
- [Air Pollutants results in increased abundance of [Acrolein co-treated with methacrylaldehyde co-treated with alpha-pinene co-treated with Ozone]] which results in increased oxidation of TRAPPC11 mRNA (PMID 32699268)
- [Acrolein co-treated with methacrylaldehyde co-treated with alpha-pinene co-treated with Ozone] results in decreased expression of TRIB1 mRNA (PMID 32699268)
- [Air Pollutants results in increased abundance of [Acrolein co-treated with methacrylaldehyde co-treated with alpha-pinene co-treated with Ozone]] which results in decreased expression of TRIB1 mRNA (PMID 32699268)
- [Acrolein co-treated with methacrylaldehyde co-treated with alpha-pinene co-treated with Ozone] results in decreased expression of TRIM11 mRNA (PMID 32699268)
- [Air Pollutants results in increased abundance of [Acrolein co-treated with methacrylaldehyde co-treated with alpha-pinene co-treated with Ozone]] which results in decreased expression of TRIM11 mRNA (PMID 32699268)
- [Acrolein co-treated with methacrylaldehyde co-treated with alpha-pinene co-treated with Ozone] results in decreased expression of TRIM25 mRNA (PMID 32699268)
- [Air Pollutants results in increased abundance of [Acrolein co-treated with methacrylaldehyde co-treated with alpha-pinene co-treated with Ozone]] which results in decreased expression of TRIM25 mRNA (PMID 32699268)
- [Acrolein co-treated with methacrylaldehyde co-treated with alpha-pinene co-treated with Ozone] results in decreased expression of and results in increased oxidation of TRIM39 mRNA (PMID 32699268)
- [Acrolein co-treated with methacrylaldehyde co-treated with Ozone] results in decreased expression of and results in increased oxidation of TRIM39 mRNA (PMID 32845096)
- [Air Pollutants results in increased abundance of [Acrolein co-treated with methacrylaldehyde co-treated with alpha-pinene co-treated with Ozone]] which results in decreased expression of and results in increased oxidation of TRIM39 mRNA (PMID 32699268)
- [Acrolein co-treated with methacrylaldehyde co-treated with alpha-pinene co-treated with Ozone] results in increased oxidation of TRIM5 mRNA (PMID 32699268)
- [Air Pollutants results in increased abundance of [Acrolein co-treated with methacrylaldehyde co-treated with alpha-pinene co-treated with Ozone]] which results in increased oxidation of TRIM5 mRNA (PMID 32699268)
- [Acrolein co-treated with methacrylaldehyde co-treated with alpha-pinene co-treated with Ozone] results in increased expression of and results in increased oxidation of TRIO mRNA (PMID 32699268)
- [Acrolein co-treated with methacrylaldehyde co-treated with Ozone] results in increased expression of and results in increased oxidation of TRIO mRNA (PMID 32845096)
- [Air Pollutants results in increased abundance of [Acrolein co-treated with methacrylaldehyde co-treated with alpha-pinene co-treated with Ozone]] which results in increased expression of and results in increased oxidation of TRIO mRNA (PMID 32699268)
- [Acrolein co-treated with methacrylaldehyde co-treated with alpha-pinene co-treated with Ozone] results in increased expression of TRIP13 mRNA (PMID 32699268)
- [Air Pollutants results in increased abundance of [Acrolein co-treated with methacrylaldehyde co-treated with alpha-pinene co-treated with Ozone]] which results in increased expression of TRIP13 mRNA (PMID 32699268)
- [Acrolein co-treated with methacrylaldehyde co-treated with alpha-pinene co-treated with Ozone] results in increased expression of TRIQK mRNA (PMID 32699268)
- [Air Pollutants results in increased abundance of [Acrolein co-treated with methacrylaldehyde co-treated with alpha-pinene co-treated with Ozone]] which results in increased expression of TRIQK mRNA (PMID 32699268)
- [Acrolein co-treated with methacrylaldehyde co-treated with Ozone] results in increased expression of TRMT10A mRNA (PMID 32845096)
- [Acrolein co-treated with methacrylaldehyde co-treated with alpha-pinene co-treated with Ozone] results in increased oxidation of TRMT6 mRNA (PMID 32699268)
- [Air Pollutants results in increased abundance of [Acrolein co-treated with methacrylaldehyde co-treated with alpha-pinene co-treated with Ozone]] which results in increased oxidation of TRMT6 mRNA (PMID 32699268)
- [Acrolein co-treated with methacrylaldehyde co-treated with alpha-pinene co-treated with Ozone] results in decreased expression of TRMU mRNA (PMID 32699268)
- [Air Pollutants results in increased abundance of [Acrolein co-treated with methacrylaldehyde co-treated with alpha-pinene co-treated with Ozone]] which results in decreased expression of TRMU mRNA (PMID 32699268)
- TRPA1 mRNA affects the reaction [Acrolein results in increased secretion of Serotonin] (PMID 19507004)
- TRPA1 mRNA affects the reaction [Acrolein results in increased uptake of Calcium] (PMID 19507004)
- TRPA1 mRNA affects the susceptibility to Acrolein (PMID 19507004)
- [Acrolein co-treated with methacrylaldehyde co-treated with alpha-pinene co-treated with Ozone] results in increased oxidation of TRPM7 mRNA (PMID 32699268)
- [Air Pollutants results in increased abundance of [Acrolein co-treated with methacrylaldehyde co-treated with alpha-pinene co-treated with Ozone]] which results in increased oxidation of TRPM7 mRNA (PMID 32699268)
- [Acrolein co-treated with methacrylaldehyde co-treated with alpha-pinene co-treated with Ozone] results in increased expression of TRPT1 mRNA (PMID 32699268)
- [Acrolein co-treated with methacrylaldehyde co-treated with Ozone] results in increased expression of TRPT1 mRNA (PMID 32845096)
- [Air Pollutants results in increased abundance of [Acrolein co-treated with methacrylaldehyde co-treated with alpha-pinene co-treated with Ozone]] which results in increased expression of TRPT1 mRNA (PMID 32699268)
- [Acrolein co-treated with methacrylaldehyde co-treated with alpha-pinene co-treated with Ozone] results in decreased expression of and results in increased oxidation of TRRAP mRNA (PMID 32699268)
- [Air Pollutants results in increased abundance of [Acrolein co-treated with methacrylaldehyde co-treated with alpha-pinene co-treated with Ozone]] which results in decreased expression of and results in increased oxidation of TRRAP mRNA (PMID 32699268)
- [Acrolein co-treated with methacrylaldehyde co-treated with alpha-pinene co-treated with Ozone] results in increased oxidation of TSC1 mRNA (PMID 32699268)
- [Air Pollutants results in increased abundance of [Acrolein co-treated with methacrylaldehyde co-treated with alpha-pinene co-treated with Ozone]] which results in increased oxidation of TSC1 mRNA (PMID 32699268)
- [Acrolein co-treated with methacrylaldehyde co-treated with alpha-pinene co-treated with Ozone] results in increased expression of and results in increased oxidation of TSC2 mRNA (PMID 32699268)
- [Air Pollutants results in increased abundance of [Acrolein co-treated with methacrylaldehyde co-treated with alpha-pinene co-treated with Ozone]] which results in increased expression of and results in increased oxidation of TSC2 mRNA (PMID 32699268)
- [Acrolein co-treated with methacrylaldehyde co-treated with alpha-pinene co-treated with Ozone] results in increased expression of TSC22D1 mRNA (PMID 32699268)
- [Air Pollutants results in increased abundance of [Acrolein co-treated with methacrylaldehyde co-treated with alpha-pinene co-treated with Ozone]] which results in increased expression of TSC22D1 mRNA (PMID 32699268)
- [Acrolein co-treated with methacrylaldehyde co-treated with alpha-pinene co-treated with Ozone] results in increased oxidation of TSC22D4 mRNA (PMID 32699268)
- [Air Pollutants results in increased abundance of [Acrolein co-treated with methacrylaldehyde co-treated with alpha-pinene co-treated with Ozone]] which results in increased oxidation of TSC22D4 mRNA (PMID 32699268)
- [Acrolein co-treated with methacrylaldehyde co-treated with alpha-pinene co-treated with Ozone] results in increased oxidation of TSEN15 mRNA (PMID 32699268)
- [Air Pollutants results in increased abundance of [Acrolein co-treated with methacrylaldehyde co-treated with alpha-pinene co-treated with Ozone]] which results in increased oxidation of TSEN15 mRNA (PMID 32699268)
- [Acrolein co-treated with methacrylaldehyde co-treated with alpha-pinene co-treated with Ozone] results in decreased expression of TSNARE1 mRNA (PMID 32699268)
- [Air Pollutants results in increased abundance of [Acrolein co-treated with methacrylaldehyde co-treated with alpha-pinene co-treated with Ozone]] which results in decreased expression of TSNARE1 mRNA (PMID 32699268)
- [Acrolein co-treated with methacrylaldehyde co-treated with alpha-pinene co-treated with Ozone] results in increased oxidation of TSPAN4 mRNA (PMID 32699268)
- [Air Pollutants results in increased abundance of [Acrolein co-treated with methacrylaldehyde co-treated with alpha-pinene co-treated with Ozone]] which results in increased oxidation of TSPAN4 mRNA (PMID 32699268)
- [Acrolein co-treated with methacrylaldehyde co-treated with alpha-pinene co-treated with Ozone] results in increased oxidation of TSPAN5 mRNA (PMID 32699268)
- [Air Pollutants results in increased abundance of [Acrolein co-treated with methacrylaldehyde co-treated with alpha-pinene co-treated with Ozone]] which results in increased oxidation of TSPAN5 mRNA (PMID 32699268)
- [Acrolein co-treated with methacrylaldehyde co-treated with alpha-pinene co-treated with Ozone] results in increased oxidation of TST mRNA (PMID 32699268)
- [Air Pollutants results in increased abundance of [Acrolein co-treated with methacrylaldehyde co-treated with alpha-pinene co-treated with Ozone]] which results in increased oxidation of TST mRNA (PMID 32699268)
- [Acrolein co-treated with methacrylaldehyde co-treated with alpha-pinene co-treated with Ozone] results in increased oxidation of TSTD2 mRNA (PMID 32699268)
- [Air Pollutants results in increased abundance of [Acrolein co-treated with methacrylaldehyde co-treated with alpha-pinene co-treated with Ozone]] which results in increased oxidation of TSTD2 mRNA (PMID 32699268)
- [Acrolein co-treated with methacrylaldehyde co-treated with alpha-pinene co-treated with Ozone] results in increased oxidation of TTBK2 mRNA (PMID 32699268)
- [Air Pollutants results in increased abundance of [Acrolein co-treated with methacrylaldehyde co-treated with alpha-pinene co-treated with Ozone]] which results in increased oxidation of TTBK2 mRNA (PMID 32699268)
- [Acrolein co-treated with methacrylaldehyde co-treated with alpha-pinene co-treated with Ozone] results in increased oxidation of TTC31 mRNA (PMID 32699268)
- [Air Pollutants results in increased abundance of [Acrolein co-treated with methacrylaldehyde co-treated with alpha-pinene co-treated with Ozone]] which results in increased oxidation of TTC31 mRNA (PMID 32699268)
- [Acrolein co-treated with methacrylaldehyde co-treated with alpha-pinene co-treated with Ozone] results in decreased expression of TTLL5 mRNA (PMID 32699268)
- [Air Pollutants results in increased abundance of [Acrolein co-treated with methacrylaldehyde co-treated with alpha-pinene co-treated with Ozone]] which results in decreased expression of TTLL5 mRNA (PMID 32699268)
- [Acrolein co-treated with methacrylaldehyde co-treated with alpha-pinene co-treated with Ozone] results in decreased expression of TUBA1B mRNA (PMID 32699268)
- [Air Pollutants results in increased abundance of [Acrolein co-treated with methacrylaldehyde co-treated with alpha-pinene co-treated with Ozone]] which results in decreased expression of TUBA1B mRNA (PMID 32699268)
- [Acrolein co-treated with methacrylaldehyde co-treated with Ozone] results in decreased expression of TUBB2B mRNA (PMID 32845096)
- [Acrolein co-treated with methacrylaldehyde co-treated with alpha-pinene co-treated with Ozone] results in decreased expression of TUBGCP2 mRNA (PMID 32699268)
- [Air Pollutants results in increased abundance of [Acrolein co-treated with methacrylaldehyde co-treated with alpha-pinene co-treated with Ozone]] which results in decreased expression of TUBGCP2 mRNA (PMID 32699268)
- [Acrolein co-treated with methacrylaldehyde co-treated with alpha-pinene co-treated with Ozone] results in decreased expression of TUFT1 mRNA (PMID 32699268)
- [Air Pollutants results in increased abundance of [Acrolein co-treated with methacrylaldehyde co-treated with alpha-pinene co-treated with Ozone]] which results in decreased expression of TUFT1 mRNA (PMID 32699268)
- [Acrolein co-treated with methacrylaldehyde co-treated with alpha-pinene co-treated with Ozone] results in decreased expression of and results in increased oxidation of TUG1 mRNA (PMID 32699268)
- [Air Pollutants results in increased abundance of [Acrolein co-treated with methacrylaldehyde co-treated with alpha-pinene co-treated with Ozone]] which results in decreased expression of and results in increased oxidation of TUG1 mRNA (PMID 32699268)
- [Acrolein co-treated with methacrylaldehyde co-treated with alpha-pinene co-treated with Ozone] results in increased oxidation of TVP23B mRNA (PMID 32699268)
- [Air Pollutants results in increased abundance of [Acrolein co-treated with methacrylaldehyde co-treated with alpha-pinene co-treated with Ozone]] which results in increased oxidation of TVP23B mRNA (PMID 32699268)
- [Acrolein co-treated with methacrylaldehyde co-treated with alpha-pinene co-treated with Ozone] results in decreased expression of and results in increased oxidation of TWNK mRNA (PMID 32699268)
- [Air Pollutants results in increased abundance of [Acrolein co-treated with methacrylaldehyde co-treated with alpha-pinene co-treated with Ozone]] which results in decreased expression of and results in increased oxidation of TWNK mRNA (PMID 32699268)
- Acetylcysteine inhibits the reaction [Acrolein results in increased oxidation of TXN protein] (PMID 18023956)
- [Acrolein co-treated with methacrylaldehyde co-treated with alpha-pinene co-treated with Ozone] results in increased oxidation of TXNL4B mRNA (PMID 32699268)
- [Air Pollutants results in increased abundance of [Acrolein co-treated with methacrylaldehyde co-treated with alpha-pinene co-treated with Ozone]] which results in increased oxidation of TXNL4B mRNA (PMID 32699268)
- Acetylcysteine inhibits the reaction [Acrolein results in increased expression of TXNRD1 mRNA] (PMID 15652504)
- [Acrolein co-treated with methacrylaldehyde co-treated with alpha-pinene co-treated with Ozone] results in increased oxidation of TXNRD1 mRNA (PMID 32699268)
- [Air Pollutants results in increased abundance of [Acrolein co-treated with methacrylaldehyde co-treated with alpha-pinene co-treated with Ozone]] which results in increased oxidation of TXNRD1 mRNA (PMID 32699268)
- Cycloheximide inhibits the reaction [Acrolein results in increased expression of TXNRD1 mRNA] (PMID 15652504)
- Dactinomycin inhibits the reaction [Acrolein results in increased expression of TXNRD1 mRNA] (PMID 15652504)
- [Acrolein co-treated with methacrylaldehyde co-treated with alpha-pinene co-treated with Ozone] results in increased oxidation of TXNRD3 mRNA (PMID 32699268)
- [Air Pollutants results in increased abundance of [Acrolein co-treated with methacrylaldehyde co-treated with alpha-pinene co-treated with Ozone]] which results in increased oxidation of TXNRD3 mRNA (PMID 32699268)
- [Acrolein co-treated with methacrylaldehyde co-treated with alpha-pinene co-treated with Ozone] results in increased expression of TYW1 mRNA (PMID 32699268)
- [Air Pollutants results in increased abundance of [Acrolein co-treated with methacrylaldehyde co-treated with alpha-pinene co-treated with Ozone]] which results in increased expression of TYW1 mRNA (PMID 32699268)
- [Acrolein co-treated with methacrylaldehyde co-treated with alpha-pinene co-treated with Ozone] results in decreased expression of U2AF1 mRNA (PMID 32699268)
- [Air Pollutants results in increased abundance of [Acrolein co-treated with methacrylaldehyde co-treated with alpha-pinene co-treated with Ozone]] which results in decreased expression of U2AF1 mRNA (PMID 32699268)
- [Acrolein co-treated with methacrylaldehyde co-treated with alpha-pinene co-treated with Ozone] results in increased oxidation of UACA mRNA (PMID 32699268)
- [Air Pollutants results in increased abundance of [Acrolein co-treated with methacrylaldehyde co-treated with alpha-pinene co-treated with Ozone]] which results in increased oxidation of UACA mRNA (PMID 32699268)
- [Acrolein co-treated with methacrylaldehyde co-treated with alpha-pinene co-treated with Ozone] results in increased oxidation of UAP1 mRNA (PMID 32699268)
- [Air Pollutants results in increased abundance of [Acrolein co-treated with methacrylaldehyde co-treated with alpha-pinene co-treated with Ozone]] which results in increased oxidation of UAP1 mRNA (PMID 32699268)
- [Acrolein co-treated with methacrylaldehyde co-treated with alpha-pinene co-treated with Ozone] results in increased oxidation of UBAC1 mRNA (PMID 32699268)
- [Air Pollutants results in increased abundance of [Acrolein co-treated with methacrylaldehyde co-treated with alpha-pinene co-treated with Ozone]] which results in increased oxidation of UBAC1 mRNA (PMID 32699268)
- [Acrolein co-treated with methacrylaldehyde co-treated with alpha-pinene co-treated with Ozone] results in decreased expression of UBALD1 mRNA (PMID 32699268)
- [Air Pollutants results in increased abundance of [Acrolein co-treated with methacrylaldehyde co-treated with alpha-pinene co-treated with Ozone]] which results in decreased expression of UBALD1 mRNA (PMID 32699268)
- [Acrolein co-treated with methacrylaldehyde co-treated with Ozone] results in increased expression of UBAP2L mRNA (PMID 32845096)
- [Acrolein co-treated with methacrylaldehyde co-treated with alpha-pinene co-treated with Ozone] results in decreased expression of and results in increased oxidation of UBE2D3 mRNA (PMID 32699268)
- [Air Pollutants results in increased abundance of [Acrolein co-treated with methacrylaldehyde co-treated with alpha-pinene co-treated with Ozone]] which results in decreased expression of and results in increased oxidation of UBE2D3 mRNA (PMID 32699268)
- [Acrolein co-treated with methacrylaldehyde co-treated with alpha-pinene co-treated with Ozone] results in decreased expression of UBE2V1 mRNA (PMID 32699268)
- [Acrolein co-treated with methacrylaldehyde co-treated with Ozone] results in decreased expression of UBE2V1 mRNA (PMID 32845096)
- [Air Pollutants results in increased abundance of [Acrolein co-treated with methacrylaldehyde co-treated with alpha-pinene co-treated with Ozone]] which results in decreased expression of UBE2V1 mRNA (PMID 32699268)
- [Acrolein co-treated with methacrylaldehyde co-treated with alpha-pinene co-treated with Ozone] results in decreased expression of UBE3A mRNA (PMID 32699268)
- [Air Pollutants results in increased abundance of [Acrolein co-treated with methacrylaldehyde co-treated with alpha-pinene co-treated with Ozone]] which results in decreased expression of UBE3A mRNA (PMID 32699268)
- [Acrolein co-treated with methacrylaldehyde co-treated with alpha-pinene co-treated with Ozone] results in increased oxidation of UBFD1 mRNA (PMID 32699268)
- [Air Pollutants results in increased abundance of [Acrolein co-treated with methacrylaldehyde co-treated with alpha-pinene co-treated with Ozone]] which results in increased oxidation of UBFD1 mRNA (PMID 32699268)
- [Acrolein co-treated with methacrylaldehyde co-treated with alpha-pinene co-treated with Ozone] results in decreased expression of UBN1 mRNA (PMID 32699268)
- [Air Pollutants results in increased abundance of [Acrolein co-treated with methacrylaldehyde co-treated with alpha-pinene co-treated with Ozone]] which results in decreased expression of UBN1 mRNA (PMID 32699268)
- [Acrolein co-treated with methacrylaldehyde co-treated with alpha-pinene co-treated with Ozone] results in increased oxidation of UBP1 mRNA (PMID 32699268)
- [Air Pollutants results in increased abundance of [Acrolein co-treated with methacrylaldehyde co-treated with alpha-pinene co-treated with Ozone]] which results in increased oxidation of UBP1 mRNA (PMID 32699268)
- [Acrolein co-treated with methacrylaldehyde co-treated with alpha-pinene co-treated with Ozone] results in increased expression of UGP2 mRNA (PMID 32699268)
- [Air Pollutants results in increased abundance of [Acrolein co-treated with methacrylaldehyde co-treated with alpha-pinene co-treated with Ozone]] which results in increased expression of UGP2 mRNA (PMID 32699268)
- [Acrolein co-treated with methacrylaldehyde co-treated with alpha-pinene co-treated with Ozone] results in decreased expression of and results in increased oxidation of UHMK1 mRNA (PMID 32699268)
- [Air Pollutants results in increased abundance of [Acrolein co-treated with methacrylaldehyde co-treated with alpha-pinene co-treated with Ozone]] which results in decreased expression of and results in increased oxidation of UHMK1 mRNA (PMID 32699268)
- [Acrolein co-treated with methacrylaldehyde co-treated with alpha-pinene co-treated with Ozone] results in increased oxidation of UHRF1 mRNA (PMID 32699268)
- [Air Pollutants results in increased abundance of [Acrolein co-treated with methacrylaldehyde co-treated with alpha-pinene co-treated with Ozone]] which results in increased oxidation of UHRF1 mRNA (PMID 32699268)
- [Acrolein co-treated with methacrylaldehyde co-treated with alpha-pinene co-treated with Ozone] results in increased expression of UIMC1 mRNA (PMID 32699268)
- [Air Pollutants results in increased abundance of [Acrolein co-treated with methacrylaldehyde co-treated with alpha-pinene co-treated with Ozone]] which results in increased expression of UIMC1 mRNA (PMID 32699268)
- [Acrolein co-treated with methacrylaldehyde co-treated with alpha-pinene co-treated with Ozone] results in increased oxidation of UNC13D mRNA (PMID 32699268)
- [Air Pollutants results in increased abundance of [Acrolein co-treated with methacrylaldehyde co-treated with alpha-pinene co-treated with Ozone]] which results in increased oxidation of UNC13D mRNA (PMID 32699268)
- [Acrolein co-treated with methacrylaldehyde co-treated with alpha-pinene co-treated with Ozone] results in increased oxidation of UNC5D mRNA (PMID 32699268)
- [Air Pollutants results in increased abundance of [Acrolein co-treated with methacrylaldehyde co-treated with alpha-pinene co-treated with Ozone]] which results in increased oxidation of UNC5D mRNA (PMID 32699268)
- [Acrolein co-treated with methacrylaldehyde co-treated with alpha-pinene co-treated with Ozone] results in increased oxidation of UPRT mRNA (PMID 32699268)
- [Air Pollutants results in increased abundance of [Acrolein co-treated with methacrylaldehyde co-treated with alpha-pinene co-treated with Ozone]] which results in increased oxidation of UPRT mRNA (PMID 32699268)
- [Acrolein co-treated with methacrylaldehyde co-treated with Ozone] results in increased oxidation of UQCC1 mRNA (PMID 32845096)
- [Acrolein co-treated with methacrylaldehyde co-treated with alpha-pinene co-treated with Ozone] results in increased oxidation of UQCRC1 mRNA (PMID 32699268)
- [Air Pollutants results in increased abundance of [Acrolein co-treated with methacrylaldehyde co-treated with alpha-pinene co-treated with Ozone]] which results in increased oxidation of UQCRC1 mRNA (PMID 32699268)
- [Acrolein co-treated with methacrylaldehyde co-treated with alpha-pinene co-treated with Ozone] results in increased oxidation of UQCRC2 mRNA (PMID 32699268)
- [Air Pollutants results in increased abundance of [Acrolein co-treated with methacrylaldehyde co-treated with alpha-pinene co-treated with Ozone]] which results in increased oxidation of UQCRC2 mRNA (PMID 32699268)
- [Acrolein co-treated with methacrylaldehyde co-treated with alpha-pinene co-treated with Ozone] results in increased oxidation of USP11 mRNA (PMID 32699268)
- [Air Pollutants results in increased abundance of [Acrolein co-treated with methacrylaldehyde co-treated with alpha-pinene co-treated with Ozone]] which results in increased oxidation of USP11 mRNA (PMID 32699268)
- [Acrolein co-treated with methacrylaldehyde co-treated with alpha-pinene co-treated with Ozone] results in decreased expression of and results in increased oxidation of USP19 mRNA (PMID 32699268)
- [Acrolein co-treated with methacrylaldehyde co-treated with Ozone] results in increased expression of USP19 mRNA (PMID 32845096)
- [Air Pollutants results in increased abundance of [Acrolein co-treated with methacrylaldehyde co-treated with alpha-pinene co-treated with Ozone]] which results in decreased expression of and results in increased oxidation of USP19 mRNA (PMID 32699268)
- [Acrolein co-treated with methacrylaldehyde co-treated with alpha-pinene co-treated with Ozone] results in increased oxidation of USP21 mRNA (PMID 32699268)
- [Air Pollutants results in increased abundance of [Acrolein co-treated with methacrylaldehyde co-treated with alpha-pinene co-treated with Ozone]] which results in increased oxidation of USP21 mRNA (PMID 32699268)
- [Acrolein co-treated with methacrylaldehyde co-treated with alpha-pinene co-treated with Ozone] results in decreased expression of and results in increased oxidation of USP22 mRNA (PMID 32699268)
- [Acrolein co-treated with methacrylaldehyde co-treated with Ozone] results in increased oxidation of USP22 mRNA (PMID 32845096)
- [Air Pollutants results in increased abundance of [Acrolein co-treated with methacrylaldehyde co-treated with alpha-pinene co-treated with Ozone]] which results in decreased expression of and results in increased oxidation of USP22 mRNA (PMID 32699268)
- [Acrolein co-treated with methacrylaldehyde co-treated with alpha-pinene co-treated with Ozone] results in increased oxidation of USP25 mRNA (PMID 32699268)
- [Air Pollutants results in increased abundance of [Acrolein co-treated with methacrylaldehyde co-treated with alpha-pinene co-treated with Ozone]] which results in increased oxidation of USP25 mRNA (PMID 32699268)
- [Acrolein co-treated with methacrylaldehyde co-treated with alpha-pinene co-treated with Ozone] results in increased oxidation of USP39 mRNA (PMID 32699268)
- [Air Pollutants results in increased abundance of [Acrolein co-treated with methacrylaldehyde co-treated with alpha-pinene co-treated with Ozone]] which results in increased oxidation of USP39 mRNA (PMID 32699268)
- [Acrolein co-treated with methacrylaldehyde co-treated with alpha-pinene co-treated with Ozone] results in increased oxidation of USP40 mRNA (PMID 32699268)
- [Acrolein co-treated with methacrylaldehyde co-treated with Ozone] results in decreased expression of and results in increased oxidation of USP40 mRNA (PMID 32845096)
- [Air Pollutants results in increased abundance of [Acrolein co-treated with methacrylaldehyde co-treated with alpha-pinene co-treated with Ozone]] which results in increased oxidation of USP40 mRNA (PMID 32699268)
- [Acrolein co-treated with methacrylaldehyde co-treated with alpha-pinene co-treated with Ozone] results in increased oxidation of USP45 mRNA (PMID 32699268)
- [Air Pollutants results in increased abundance of [Acrolein co-treated with methacrylaldehyde co-treated with alpha-pinene co-treated with Ozone]] which results in increased oxidation of USP45 mRNA (PMID 32699268)
- [Acrolein co-treated with methacrylaldehyde co-treated with alpha-pinene co-treated with Ozone] results in increased oxidation of UTP14C mRNA (PMID 32699268)
- [Air Pollutants results in increased abundance of [Acrolein co-treated with methacrylaldehyde co-treated with alpha-pinene co-treated with Ozone]] which results in increased oxidation of UTP14C mRNA (PMID 32699268)
- [Acrolein co-treated with methacrylaldehyde co-treated with alpha-pinene co-treated with Ozone] results in decreased expression of VANGL1 mRNA (PMID 32699268)
- [Air Pollutants results in increased abundance of [Acrolein co-treated with methacrylaldehyde co-treated with alpha-pinene co-treated with Ozone]] which results in decreased expression of VANGL1 mRNA (PMID 32699268)
- [Acrolein co-treated with methacrylaldehyde co-treated with alpha-pinene co-treated with Ozone] results in decreased expression of VAPA mRNA (PMID 32699268)
- [Air Pollutants results in increased abundance of [Acrolein co-treated with methacrylaldehyde co-treated with alpha-pinene co-treated with Ozone]] which results in decreased expression of VAPA mRNA (PMID 32699268)
